Transport systems of one family in the Transporter Classification Database (Putative transport proteins).

Uncharacterized protein of 310 aas and 8 TMSs.
Example: UP of Lokiarchaeum sp. GC14_75
Protein: KKK40336 - KKK40336.1 hypothetical protein Lokiarch_52300 - Lokiarchaeum sp. GC14_75 - 8 TMS

Uncharacterized protein of 417 aas and 9 TMSs.
Example: UP of Candidatus Heimdallarchaeota archaeon LC_2 (marine sediment metagenome)
Protein: OLS22031.1 - hypothetical protein HeimC2_30850 - Candidatus Heimdallarchaeota archaeon LC_2 - 9 TMS

Uncharacterized protein of 438 aas and 7 TMSs.
Example: UP of the Crenarchaeota group, archaeon SMTZ-80
Protein: KON28836.1 - hypothetical protein AC481_00265 - miscellaneous Crenarchaeota group archaeon SMTZ-80 - 7 TMS

This is The Prokaryotic Sybindin (Sybindin) Family (TC 9.B.293).